MNXR130329: reaction in the MetaNetX namespace

Reaction: acetyl-CoA + Ribostamicin = N6'-Acetylribostamicin + CoA
Not balanced or not checked.
EC numbers: 2.3.1

The same reaction in each source database:
- SABIO-RK 11230: Acetyl-CoA + Ribostamicin = Coenzyme A + N6'-Acetylribostamicin
